CEP57: innate immunity interactions
Curated in InnateDB. Organism: Homo sapiens.

APP interacts with CEP57 (physical association). protein array, PMID 21832049
SUZ12 interacts with CEP57 (physical association). anti bait coimmunoprecipitation, epithelial cell, prostate gland, PMID 24457600; affinity chromatography technology, PMID 24457600